Relations of Homo sapiens N-phenylhydroxylamine in HumanCyc, through Pathway Commons
Pathway Commons derived these pairs by rule from the database's reactions. Any PMIDs belong to those reactions, and may not test the pair.

N-phenylhydroxylamine is used to produce N-acetoxyarylamine; coenzyme A(4-).
N-phenylhydroxylamine reacts with acetyl-CoA(4-).